Papilloma
Organism: Homo sapiens
Source: DisGeNet, disease

Members (12):
CCND1, CDKN1A, EGFR, ERBB2, HRAS, NQO1, ODC1, PTGS2, SOD2, SPRR1A, TGFA, TGFB1